Compound: Angiotensin II
KEGG compound C02135
Also called: Angiotensin; Angiotonin; Hypertensin

## Properties
* Formula: C50H71N13O12
* Exact mass: 1045.5345
* Mol weight: 1046.18
* Sequence: Asp Arg Val Tyr Ile His Pro Phe
* Type: Peptide
* Organism: Homo sapiens

## Reactions
* Angiotensin II + H2O <=> Angiotensin (1-7) + L-Phenylalanine (R09535, EC 3.4.17.23)

## Pathways
* Renin-angiotensin system (map04614)
* Renin secretion (map04924)
* Coronavirus disease - COVID-19 (map05171)
* Diabetic cardiomyopathy (map05415)
* Angiotensin receptor and endothelin receptor antagonists (map07229)

## Networks
* SARS coronavirus 2 (SARS-CoV-2) (nt06171)
* Renin-angiotensin-aldosterone signaling (nt06316)

## Classification
* Compounds with biological roles > Hormones and transmitters > Peptide hormones > Angiotensin
* Bioactive peptides > Cardiovascular peptides > Angiotensin

## Comment
* Human angiotensin II is illustrated. Angiotensin differs among species only in the amino acid residue in position 5 being either Val or Ile.

## Cross-references
* CAS: 11128-99-7 1407-47-2
* PubChem: 5214
* NIKKAJI: J240.229G
